Pathway figure: Harmine Alleviates Titanium Particle-Induced Inflammatory Bone Destruction by Immunomodulatory Effect on the Macrophage Polarization and Subsequent Osteogenic Differentiation
Paper: Harmine Alleviates Titanium Particle-Induced Inflammatory Bone Destruction by Immunomodulatory Effect on the Macrophage Polarization and Subsequent Osteogenic Differentiation. Liangliang Wang, et al. Front Immunol. 2021;12:657687. PMC8165263, F8
Candidate Homo sapiens genes, from OCR of the figure and alias matching: MICE, PARTICL, TNF, IL6, IL4, BMP2, IL10, MAPK8, MAPK9, MAPK10, FOXG1, FOXH1, FOXM1, FOXQ1, FOXS1, FOXA1, FOXA2, FOXA3, FOXB1, FOXB2, FOXC1, FOXC2, FOXD1, FOXD2, FOXD3, FOXD4, FOXE1, FOXE3, FOXF1, FOXF2, FOXI1, FOXI2, FOXI3, FOXJ1, FOXJ2, FOXJ3, FOXK1, FOXK2, FOXL1, FOXL2, FOXN1, FOXN2, FOXN3, FOXN4, FOXO1, FOXO3, FOXO4, FOXO6, FOXP1, FOXP2, FOXP3, FOXP4, FOXR1, FOXR2, FOXD4L1, FOXD4L3, FOXD4L4, FOXD4L5, FOXD4L6

Caption: Harmine alleviated the particle-induced inflammation and facilitated the polarization of macrophages from M1 phenotypes to M2 phenotypes by blocking the JNK signaling pathway as well as osteogenic formation in vitro and in vivo.
